# RPL26
Organism: Homo sapiens
Identifier: P61254
Protein name: Large ribosomal subunit protein uL24

Regulation collected from pathway and interaction resources:
- MDM2 (E3 ubiquitin-protein ligase Mdm2) inhibits RPL26 [HINT, Lit-BM-17, SIGNOR; PMID 18951086, 20542919, 21988832, 23169665]
- Signalling regulators without a cited paper, each activates RPL26: EIF5B, EIF6 [Wang]
- MYC (Myc proto-oncogene protein) induces transcription of RPL26 [DoRothEA-A, HTRI, HTRIdb, RegNetwork, TFactS, TRED, DoRothEA confidence A; PMID 11085504, 12747840]
- STAT6 (Signal transducer and activator of transcription 6) induces transcription of RPL26 [ExTRI, PAZAR; PMID 11544308, 21828071]
- AR (Androgen receptor) regulates transcription of RPL26 [HTRIdb; PMID 20610535]
- FOXP3 (Forkhead box protein P3) regulates transcription of RPL26 [HTRIdb; PMID 20554955]
- Binding partners, no direction known: HNRNPR [HPRD, SPIKE; PMID 16169070]; RPL37 [HINT, Wang; PMID 23636399]; RPL39 [HINT, Wang; PMID 23636399, 25901680, 25957688, 27665925, 29143818, 31080011, 31160784, 32268098, 32601485, 32669547, 32680882, 32687489, 33009412, 33479117, 35674491, 36259929, 36909531, 37020024, 37410842, 37491604, 37992713, 38227611, 38383785, 38383789]; RPL4 [HINT, Wang; PMID 23636399, 25901680, 25957688, 27665925, 29143818, 31080011, 31160784, 32268098, 32601485, 32669547, 32680882, 32687489, 33009412, 33479117, 35271311, 35674491, 36259929, 36909531, 37020024, 37410842, 37491604, 37992713, 38227611, 38383785, 38383789]; RPS16 [HINT, Wang; PMID 21376236, 35271311]

Intercellular roles and location: ecm, intracellular